MNXR185985: reaction in the MetaNetX namespace

Reaction: an aminated amino group donor (MNXM4466) + N-(4-oxoglutaryl)-L-cysteinylglycine (MNXM745469) = glutathione (MNXM490899) + a deaminated amine donor
Not balanced or not checked.
Compounds:
- an aminated amino group donor (MNXM4466; metacycM:Aminated-Amine-Donors), H6N*, charge 1, SMILES [H][*]([H])([H])[N+]([H])([H])[H]
- N-(4-oxoglutaryl)-L-cysteinylglycine (MNXM745469; chebi:138256), C10H12N2O7S, charge -2, SMILES O=C([O-])CNC(=O)[C@H](CS)NC(=O)CCC(=O)C(=O)[O-]
- glutathione (MNXM490899; chebi:57925), C10H16N3O6S, charge -1, SMILES [NH3+][C@@H](CCC(=O)N[C@@H](CS)C(=O)NCC(=O)[O-])C(=O)[O-]
- a deaminated amine donor (named as in the source reaction)
EC numbers: 2.6.1

The same reaction in each source database:
- MetaCyc RXN-18695: a deaminated amino group donor + glutathione <=> an aminated amino group donor + N-(4-oxoglutaryl)-L-cysteinylglycine
- ModelSEED rxn44892: GSH + Deaminated-Amine-Donors = Aminated-Amine-Donors + N-(4-oxoglutaryl)-L-cysteinylglycine
